# solute carrier family 44 (choline transporter-like protein), member 1
KEGG ortholog K06515
Symbol: SLC44A1, CD92

Pathways
Choline metabolism in cancer (map05231)

Genes in model organisms
Homo sapiens (human): SLC44A1
Mus musculus (house mouse): Slc44a1
Drosophila melanogaster (fruit fly): Ctl1
Rattus norvegicus (rat): Slc44a1
